Complex: GRK2-HDAC6 complex
Species: Homo sapiens
Database: CORUM
Description: Cell motility and adhesion involves dynamic microtubule (MT) acetylation/deacetylation, a process regulated by enzymes as HDAC6, a major cytoplasmic alpha-tubulin deacetylase. The G protein-coupled receptor kinase 2 (GRK2), which levels inversely correlate with the extent of alpha-tubulin acetylation in epithelial cells and fibroblasts, directly associates with and phosphorylates HDAC6 to stimulate alpha-tubulin deacetylase activity. GRK2 and HDAC6 colocalize in the lamellipodia of migrating cells, leading to local tubulin deacetylation and enhanced motility. GRK2/HDAC6-mediated regulation of tubulin acetylation differentially modulates the early and late stages of cellular spreading (PMID: 22193721).
Functions: histone deacetylase binding; regulation of deacetylase activity
Drugs: The presence of the general HDAC inhibitor trichostatin A (TSA) or the HDAC6-specific inhibitor tubacin counteracted the enhancing effect of GRK2 levels in cell motility (PMID: 22193721).
Cell line: HeLa cells, HEK293 cells
Purification: coimmunoprecipitation; western blot
Reference: PMID 22193721

Subunits (2):
- GRK2 (G protein-coupled receptor kinase 2): Beta-adrenergic receptor kinase 1
- HDAC6 (histone deacetylase 6): Histone deacetylase 6
